DNA helicase II (uvrD, PA5443)

Organism: Pseudomonas aeruginosa PAO1
Location: Cytoplasmic
General function: Replication, recombination and repair
Specific function: Has both ATPase and helicase activities. Unwinds DNA duplexes with 3' to 5' polarity with respect to the bound strand and initiates unwinding most effectively when a single-stranded region is present. Involved in the post-incision events of nucleotide excision repair and methyl-directed mismatch repair

Metabolites:
Adenosine triphosphate; ADP; Inorganic phosphate; Water

Gene Ontology:
Component: cell part; cytoplasm; intracellular part
Function: adenyl nucleotide binding; adenyl ribonucleotide binding; ATP binding; ATP-dependent DNA helicase activity; binding; catalytic activity; DNA binding; DNA helicase activity; helicase activity; hydrolase activity; hydrolase activity, acting on acid anhydrides; hydrolase activity, acting on acid anhydrides, in phosphorus-containing anhydrides; nucleic acid binding; nucleoside binding; nucleoside-triphosphatase activity; purine nucleoside binding; pyrophosphatase activity
Process: cellular macromolecule metabolic process; cellular process; DNA conformation change; DNA duplex unwinding; DNA geometric change; DNA metabolic process; DNA repair; DNA unwinding involved in replication; macromolecule metabolic process; metabolic process